SBML model, repository popellab/SPQSP_PDAC: Immune Oncology Model (part 5 of 6)

326. Reaction_326: (nothing) => IL6 [V_T]
   rate = mwb148e904_cf72_4d10_bd6a_23b28a9bf26a * mw4fe7a3d7_34c3_4579_9003_6fe425f58ffa
   IL-6 secretion by iCAFs (drives MDSC recruitment and M2 polarization)
327. Reaction_327: IL6 [V_T] => (nothing)
   rate = mwd3672ec3_7da7_48f5_97d2_5182a317ed43 * mw7d757aa6_741f_4dcc_9209_9df4b66a4820 * mw026862eb_87b1_405a_b373_64e65f51ca39
   IL-6 degradation in tumor
328. Reaction_328: (nothing) => IL1 [V_T]
   rate = mw2d5e3328_525a_4188_ae6a_77aa30e9cb64 * mwd1549caa_70e1_4889_b902_26e880d64e4c
   IL-1alpha secretion by cancer cells
329. Reaction_329: IL1 [V_T] => (nothing)
   rate = mw95e86da2_5795_44f0_89ac_bf223ab966aa * mw1e35789a_5c7c_4d07_ac1d_cda2cb6dcccb * mw026862eb_87b1_405a_b373_64e65f51ca39
   IL-1alpha degradation in tumor
330. Reaction_330: (nothing) => CCL5 [V_T]
   rate = mwcf3fdff4_d4e3_4512_abef_ef7f9d8d5963 * mw4fe7a3d7_34c3_4579_9003_6fe425f58ffa
   CCL5 secretion by iCAFs (inflammatory chemokine, Treg recruitment)
331. Reaction_331: P1 [V_T] => (nothing)
   rate = mw37d62730_16fb_48f3_a91a_9c56d6b92d17 * mwcbc45f24_ad48_4a24_ab02_50259ec82953 * mw3a624f08_69ec_4b8c_9aa1_7119c4bec533 * mw026862eb_87b1_405a_b373_64e65f51ca39
   Antigen sequestration by apCAFs (competes with professional APC uptake, Elyada 2019)
332. Reaction_332: Th [V_T] => Treg [V_T]
   rate = mw13cd8bb5_f153_4b6e_9c04_490d30529059 * mw835755ed_e79c_4241_a3e5_3a1b98a66450 * mwcbc45f24_ad48_4a24_ab02_50259ec82953 / (mwcbc45f24_ad48_4a24_ab02_50259ec82953 + mw21297bc7_f0b9_4811_a529_4f872dad8d4b) * mwd57fccad_e36c_444f_ad84_3b1c9c8df34e
   Tolerogenic Th->Treg conversion by apCAFs (antigen-dependent, Elyada 2019)
333. Reaction_333: (nothing) => VEGF [V_T]
   rate = mw7a0575ca_d56b_4bb0_bb61_fc3143edd177 * mwf05b69e3_55d7_4016_97f6_407c2a513dec
   Angiogenic factor secretion by myCAFs (complements M2 macrophage secretion)
334. GVAX_clearance_ID: GVAX_cells [V_ID] => (nothing)
   rate = mw4732e194_25c2_4b87_be70_1ecd8e135aa3 * mw47405636_25b3_43ea_be00_4f00ddfb9552
   GVAX cell clearance at injection site
335. GMCSF_production_ID: (nothing) => GMCSF [V_ID]
   rate = mw29a5ed95_0b09_44f6_9cac_ce3267eb0121 * mw47405636_25b3_43ea_be00_4f00ddfb9552 * mwc174a2d0_b6ce_40d7_a7e9_4397724321e1
   GM-CSF production by GVAX cells at injection site
336. GMCSF_degradation_ID: GMCSF [V_ID] => (nothing)
   rate = mw10d662af_339c_4f1b_b450_8427546f6ad5 * mw8f559df2_1d05_4b04_b855_f971c196930d
   GM-CSF degradation at injection site
337. GVAX_antigen_release_ID: (nothing) => P1_GVAX [V_ID]
   rate = mwd91c6397_c218_47b1_9d53_ec47d3a27187 * mw4732e194_25c2_4b87_be70_1ecd8e135aa3 * mw47405636_25b3_43ea_be00_4f00ddfb9552
338. P1_degradation_ID: P1_GVAX [V_ID] => (nothing)
   rate = mw9065e9df_cc0c_48a7_a4dd_7f5b9fd45bbc * mwb3a9655f_a986_46b9_a7b1_113a3d6d7f13
339. APC_recruitment_ID: (nothing) => APC [V_ID]
   rate = (mw1623031a_cdec_490f_b712_dd53028f4a76 + mw3608d36c_dc60_4bb2_96d5_2dcf688be387 * mw6c3830f1_74c0_45a0_b851_1930ccf0cee5) * mw9ab3d1df_8790_4acd_a372_aa3d38a7b22a / (mw9ab3d1df_8790_4acd_a372_aa3d38a7b22a + mw9acf0abd_7320_436d_be37_ca70041f645c + mwc21e2c44_6d76_458e_bad7_1d80597ede29)
340. APC_maturation_ID: APC [V_ID] => mAPC [V_ID]
   rate = mw8d141cee_9ec7_4200_88bb_e704a26c3cb4
   APC maturation with antigen uptake at injection site
341. P1_consumption_ID: P1_GVAX [V_ID] => (nothing)
   rate = mw77137f67_b73e_4f82_a69d_4cad7b84ea71 * mw8d141cee_9ec7_4200_88bb_e704a26c3cb4
   Antigen consumption tied to APC maturation events
342. APC_death_ID: APC [V_ID] => (nothing)
   rate = mw2a6abe34_a89f_4f4e_b64a_59baa0891db6 * mw9acf0abd_7320_436d_be37_ca70041f645c
   APC death at injection site
343. mAPC_death_ID: mAPC [V_ID] => (nothing)
   rate = mw2e066e44_49fa_498b_8179_dcba857112e9 * mwc21e2c44_6d76_458e_bad7_1d80597ede29
344. mAPC_migration_ID_LN: mAPC [V_ID] => mcDC2 [V_LN]
   rate = mwc5d7f7dd_9499_464c_864e_c9485f6e8d44 * mwc21e2c44_6d76_458e_bad7_1d80597ede29 / (1 + mw04d402fc_310c_47f9_9597_5bedc34f5d4d / mwa0b9b190_4888_424f_b0f0_04c188fc740d)
345. cDC1_Ag_transfer_LN: cDC1 [V_LN] => mcDC1 [V_LN]
   rate = mwd4ff42b4_34aa_4fd3_af75_799ee53de64d * mw6b0e1fee_c722_4e6a_81ba_f0510bb6ca47 * mw04d402fc_310c_47f9_9597_5bedc34f5d4d
   Antigen transfer from GVAX-derived mcDC2 to LN-resident cDC1 (Ferris 2022)
346. Cy_degradation: Cy [V_C] => (nothing)
   rate = mwfcc1fbcd_8c96_482f_8220_f62a360089f1 * mwc3792e9c_cf69_4140_a12f_5ce9de4bf69b
   Cyclophosphamide clearance (t1/2 ~12-24 hours)
347. Cy_Treg_depletion: Treg [V_T] => (nothing)
   rate = mw08e7d963_3804_4bd8_87e0_814c4e6cf5c3 * mw65ac5221_2587_4aed_acf4_e601a5cf3d62 * mwc3792e9c_cf69_4140_a12f_5ce9de4bf69b / (mwa7fb4f63_2769_4fd9_b5fa_aa3a8277a459 + mwc3792e9c_cf69_4140_a12f_5ce9de4bf69b)
   Selective Treg depletion by low-dose cyclophosphamide
348. Reaction_348: C1 [V_T] => C2 [V_T]
   rate = mwf3eddc75_6876_45a6_a0e6_1cc4aa972ab3 * mwd7b3f48c_b5ce_4201_bf18_87b588f9c924 * mw0fc7099b_97da_4b21_97b3_b17726862a5a
   Acquisition of chemo-resistance (C1->C2), selected by aggregate drug effect E_chemo
349. Reaction_349: (nothing) => CA199 [V_C]
   rate = mw6dfdb045_88fc_4f29_a3bc_28f9914fb0f5 / (1 + mw7f50e6ed_5bfc_46ec_a5e2_0c40683d8626 * mw0fc7099b_97da_4b21_97b3_b17726862a5a) * (mwd7b3f48c_b5ce_4201_bf18_87b588f9c924 + mw80795b53_ecc5_425e_b95c_7a506f6049dd * mwe243ce15_95b9_40f2_8f29_3135d95a73fe)
   CA19-9 secretion by live cancer cells (clone-weighted C1 + f_ca199_C2*C2), chemo-suppressed
350. Reaction_350: (nothing) => CA199 [V_C]
   rate = mw22932c3a_a9fc_4615_b742_ee604039ce76 * mwa990c000_a0ca_4021_8a7c_b4a00b3d1fc2
   CA19-9 release from the dying-cell pool (chemotherapy lysis spike)
351. Reaction_351: CA199 [V_C] => (nothing)
   rate = mwc3c883fa_f70d_4135_8523_7e4ebe1595aa * mw10ef9c7e_26fc_4421_a8e7_761e24665387 * mw18752b53_1cd1_46d7_9436_d695bb2a708e
   CA19-9 serum elimination (first order)

Rules and equations
- mw026862eb_87b1_405a_b373_64e65f51ca39 = mw703c725b_23d0_452e_989c_7aef37ebd4fb + ((mwa990c000_a0ca_4021_8a7c_b4a00b3d1fc2 + mwd1549caa_70e1_4889_b902_26e880d64e4c) * mwf80d8299_ef00_43ca_90bc_9f19093ace3b + (mw6b9f3628_b00d_46cc_abc7_b42ec27709c7 + mw5151edef_8e0e_40c3_a3e2_f26879e27fb3 + mw5b21c9ce_b5db_4179_b558_a54b9a8168a8) * mw9d4231d6_dfc0_4779_b5e1_9c678adb4422 + mw572b2ed2_6939_4990_aaa2_01e1c9226de7 * mw926a9475_cfe1_48c9_ac4b_6158c37ea66a + mw1ef278bd_7285_42ce_a22a_3933722aa48e * mwd1bb0264_ad35_451e_a4b8_384be63f3b97 + mw4fe7a3d7_34c3_4579_9003_6fe425f58ffa * mwfe1b3ad1_e434_4882_b158_a79a89900d23 + mwf05b69e3_55d7_4016_97f6_407c2a513dec * mwa72eebe3_842c_467c_b3fb_2fa620622a5e + mwcbc45f24_ad48_4a24_ab02_50259ec82953 * mw3653bf8b_e54a_4c76_8229_5b2a7ea61a81) / mw6dbc87d1_30e6_4ac7_8bba_65686bff3db0 + mwb2c823f0_d234_4311_b745_563173da9d17 / mwe29442b3_cef6_4bed_9198_b05caed57244
- mwd1549caa_70e1_4889_b902_26e880d64e4c = 0 * mw0ebcbcfd_1ae1_4b65_978f_4079890aa5d9 + mwd7b3f48c_b5ce_4201_bf18_87b588f9c924 + mwe243ce15_95b9_40f2_8f29_3135d95a73fe
- mw5b21c9ce_b5db_4179_b558_a54b9a8168a8 = 0 * mw0ebcbcfd_1ae1_4b65_978f_4079890aa5d9 + mw65ac5221_2587_4aed_acf4_e601a5cf3d62 + mwea51f880_42e2_46c3_b096_790855a8161e + mw835755ed_e79c_4241_a3e5_3a1b98a66450 + mwa4bbdd3b_a87f_45f7_a410_a07965c9ba13
- mw71305617_0d69_43f0_9cb3_bf4c4e22c202 = 0 * mw0ebcbcfd_1ae1_4b65_978f_4079890aa5d9 + mw08344006_99d4_429e_bf2b_45729ce116d3 + mwe8c68c17_ca2f_4388_84ae_495f693da69b + mwd4d48f31_a9c8_4eaa_9546_83215addaff2 + mwe0c41b0a_bc90_4dd8_81df_cb8426e9c646
- mw9499f752_a1a1_4af4_bf6c_c5a2d26c0b8e = 0 * mw0ebcbcfd_1ae1_4b65_978f_4079890aa5d9 / mwf61ed8b9_0740_4d33_addd_b2e3321bea42 + (mwde93e23a_2d1d_45c8_ae5d_415eaaca7953 + mwbd7148d4_b0fa_4f39_8e5b_d51f61e3c0dd) * mwd7b3f48c_b5ce_4201_bf18_87b588f9c924 + mwb96e6689_2bfd_4ac1_80fb_b6c319d4f1fd * mwd7b3f48c_b5ce_4201_bf18_87b588f9c924 + mw24e8974e_6297_46e3_9b1c_b756318b5715 * mwd7b3f48c_b5ce_4201_bf18_87b588f9c924 * mwcdaa5e6d_b788_43c3_b653_e2eb0788df9d / (mwcdaa5e6d_b788_43c3_b653_e2eb0788df9d + mwbf5e0172_58f7_4450_b3df_5f72075645e1 * mwd1549caa_70e1_4889_b902_26e880d64e4c + mw0ebcbcfd_1ae1_4b65_978f_4079890aa5d9) * (1 - mw6dde62eb_9b86_4133_b19c_cbf75246759d) * (1 - mw61796d4d_e0dd_4108_b081_4a0ba0efa139)
- mwbd7148d4_b0fa_4f39_8e5b_d51f61e3c0dd = 0 / mwf61ed8b9_0740_4d33_addd_b2e3321bea42
- mw8e1c6eb8_6310_4119_9894_8201db299568 = (mw00904330_30e4_41ac_be07_46b853ce6b06 + mwbef70d2e_7fb3_4833_aee1_755c758adfb7 * mw2c9702a2_d5d0_4380_bcfd_5e3292c42355) * (1 - mwf23ac8b9_5673_433e_84ad_5f33947bb13b / (mwf23ac8b9_5673_433e_84ad_5f33947bb13b + mwc547081a_992a_4f58_a338_9a357b41f79d))
- mw863ece08_d26c_437a_ac88_81fea1f45b5d = 0 / mwf61ed8b9_0740_4d33_addd_b2e3321bea42
- mw0dc4c2a8_11e5_45bf_a963_b30361f6e269 = mw65ac5221_2587_4aed_acf4_e601a5cf3d62
- mwffac3ab2_e15f_4fa2_ad75_2c34c7b2eb0d = mw04b8dbcb_6c33_45e5_9250_051c78627b80 / (mw04b8dbcb_6c33_45e5_9250_051c78627b80 + mw50f25595_c233_4642_887c_e0679496cf12)
- mw8bf19841_50f1_4372_aaa3_a09ac1519367 = 1 / mw96692ebb_ddaa_448f_b413_a3534130103c
- mwb96e6689_2bfd_4ac1_80fb_b6c319d4f1fd = mwb6b95c45_7ec4_4d82_a310_8ef21799c7e7 * mw44401d70_3987_40ab_b8ed_127cc13aafd2 * mwea51f880_42e2_46c3_b096_790855a8161e / mw026862eb_87b1_405a_b373_64e65f51ca39 / mw0ebcbcfd_1ae1_4b65_978f_4079890aa5d9 * (1 - mwffede066_0f92_4eb8_8e02_af6f69535748) * mwea51f880_42e2_46c3_b096_790855a8161e / (mwea51f880_42e2_46c3_b096_790855a8161e + mw8bf19841_50f1_4372_aaa3_a09ac1519367 * mw0dc4c2a8_11e5_45bf_a963_b30361f6e269 + mw0ebcbcfd_1ae1_4b65_978f_4079890aa5d9) * (1 - mw73bc7263_019f_40e7_8af1_cdb1e798a7fa) * (1 - mwc728f89a_46a7_4243_83dd_79739a0d3304)
- mw67c413f3_dc3a_40b7_bb08_56b2aba730f6 = mw9499f752_a1a1_4af4_bf6c_c5a2d26c0b8e / (mw9499f752_a1a1_4af4_bf6c_c5a2d26c0b8e + mwdef42fc3_aa60_4ef6_b774_7407025092db)
- mw0fc31ab6_23e7_4fc8_b58a_575aeb7d51be = mw10075d85_3f3c_4d0f_aed0_c30c0fe962d0 / (mw10075d85_3f3c_4d0f_aed0_c30c0fe962d0 + mw2eb37b75_f61e_4613_aefb_1693ba0d3a6e)
- mwae964a35_a00d_41e9_a0dc_1377bb8c8baa = mw780a1845_29e9_4e54_b318_6c93675f021f + mw6ec65f9b_3b3b_482e_94ad_ccacdf68e7cb
- mw07ef5a0c_49d2_4184_8c79_8a241b229aa7 = mw1e822167_b5ac_4dce_8a4e_d05788b1729c + mw50040b61_f67c_4fd2_9b5f_a3e36a0a993d
- mw6a0f98b1_f3b8_49fe_95be_a32de8c4cf53 = mwf7cc6e71_527c_4a7a_a58f_2a6f2b2243c1 + mw04d402fc_310c_47f9_9597_5bedc34f5d4d
- mwe0a4cf20_17ac_456f_be83_474bcc333fc4 = mwc8e29016_8c1a_4208_9f87_0e1bae349dee * mw04d402fc_310c_47f9_9597_5bedc34f5d4d / (mwc8e29016_8c1a_4208_9f87_0e1bae349dee * mw04d402fc_310c_47f9_9597_5bedc34f5d4d + mw3b019f93_2e13_476a_afd9_cf697f1427b7 * mwdbf2a8a6_668e_4c40_a782_de9894f9b2bc + mw0ebcbcfd_1ae1_4b65_978f_4079890aa5d9)
- mwc740a60d_3554_46dc_b908_eb1b6b052c70 = mwc8e29016_8c1a_4208_9f87_0e1bae349dee * mwf7cc6e71_527c_4a7a_a58f_2a6f2b2243c1 / (mwc8e29016_8c1a_4208_9f87_0e1bae349dee * mwf7cc6e71_527c_4a7a_a58f_2a6f2b2243c1 + mwd96895f0_573b_40b5_8eb4_3ab1d00e9536 * mw9d31c9e2_d487_40f1_a06e_dc36debdde56 + mw0ebcbcfd_1ae1_4b65_978f_4079890aa5d9)
- mw9c1bc0d9_389b_4c54_bdb5_216c5ec50d0f = mwc8e29016_8c1a_4208_9f87_0e1bae349dee * mw04d402fc_310c_47f9_9597_5bedc34f5d4d / (mwc8e29016_8c1a_4208_9f87_0e1bae349dee * mw04d402fc_310c_47f9_9597_5bedc34f5d4d + mw3b019f93_2e13_476a_afd9_cf697f1427b7 * mwdbf2a8a6_668e_4c40_a782_de9894f9b2bc + mw0ebcbcfd_1ae1_4b65_978f_4079890aa5d9)
- mw6f6a90d9_dedb_4bf4_a620_51a4db9c8b83 = mwb45885d9_9bb6_492f_bb78_86eeaa99b3a7 / (mwb45885d9_9bb6_492f_bb78_86eeaa99b3a7 + mw47fc57f9_762f_4f1c_82d4_ac8e4bbf9401) * (mw4806ad3e_baad_47f9_a4e0_c07d204d2b74 / (mwb45885d9_9bb6_492f_bb78_86eeaa99b3a7 + mw4806ad3e_baad_47f9_a4e0_c07d204d2b74))^mw0179253a_f540_42ab_91aa_caa907c4f9b8 * 0.5 * (mw8c782b94_ea1c_486d_ad8c_450323a59187 / mwdbf2a8a6_668e_4c40_a782_de9894f9b2bc + mwdc6c6b1a_6dd9_4c85_9925_d9688fca04de + mwb45885d9_9bb6_492f_bb78_86eeaa99b3a7 / mwb65c3dbf_f717_4a82_8b4d_9d9cb3610d38 - mwdc6c6b1a_6dd9_4c85_9925_d9688fca04de * sqrt(max(((mw8c782b94_ea1c_486d_ad8c_450323a59187 / mwdbf2a8a6_668e_4c40_a782_de9894f9b2bc + mwdc6c6b1a_6dd9_4c85_9925_d9688fca04de + mwb45885d9_9bb6_492f_bb78_86eeaa99b3a7 / mwb65c3dbf_f717_4a82_8b4d_9d9cb3610d38) / mwdc6c6b1a_6dd9_4c85_9925_d9688fca04de)^2 - 4 * mw8c782b94_ea1c_486d_ad8c_450323a59187 / mwdbf2a8a6_668e_4c40_a782_de9894f9b2bc / mwdc6c6b1a_6dd9_4c85_9925_d9688fca04de, 0)))
- mw805d70c9_49eb_408e_b537_ff6ef711ffe5 = mw6f6a90d9_dedb_4bf4_a620_51a4db9c8b83 / (mw6f6a90d9_dedb_4bf4_a620_51a4db9c8b83 + mw041cffe6_5a0e_4ffb_b2e1_769288c30745)
- mwe0713e0e_9f07_4967_9374_0473cf4dc724 = mw56834581_a9f9_4e32_9e79_5d0dcb5b8664 / (mw56834581_a9f9_4e32_9e79_5d0dcb5b8664 + mwebb3333d_0277_4fb8_8a70_55b1810a0b6a) * (mw582c65e0_7429_431c_a67e_b62bf9a53a13 / (mw56834581_a9f9_4e32_9e79_5d0dcb5b8664 + mw582c65e0_7429_431c_a67e_b62bf9a53a13))^mw9df049cd_8bb6_4017_b558_44b17cdf4405 * 0.5 * (mw03e382f6_a977_4b2a_a840_2881ff7b978d / mw9d31c9e2_d487_40f1_a06e_dc36debdde56 + mw1c42fd2b_340c_4393_ae5c_80927e60b8b1 + mw56834581_a9f9_4e32_9e79_5d0dcb5b8664 / mw749198a1_896f_478f_9732_ce9f96854d19 - mw1c42fd2b_340c_4393_ae5c_80927e60b8b1 * sqrt(max(((mw03e382f6_a977_4b2a_a840_2881ff7b978d / mw9d31c9e2_d487_40f1_a06e_dc36debdde56 + mw1c42fd2b_340c_4393_ae5c_80927e60b8b1 + mw56834581_a9f9_4e32_9e79_5d0dcb5b8664 / mw749198a1_896f_478f_9732_ce9f96854d19) / mw1c42fd2b_340c_4393_ae5c_80927e60b8b1)^2 - 4 * mw03e382f6_a977_4b2a_a840_2881ff7b978d / mw9d31c9e2_d487_40f1_a06e_dc36debdde56 / mw1c42fd2b_340c_4393_ae5c_80927e60b8b1, 0)))
- mw035384ef_ed4b_4342_8b8b_89b25196e8e8 = mwe0713e0e_9f07_4967_9374_0473cf4dc724 / (mwe0713e0e_9f07_4967_9374_0473cf4dc724 + mw23807027_ec25_43e5_bf7f_6fc3efabd4d3)
- mw784307a0_a83b_4fcb_9a41_cfb50a98b186 = mw8d43959d_9ae5_4052_8a1a_2a02fa59f982 + mw84ab8e21_afea_4d80_b08d_484b32b38a96 + mw7c840a58_45f5_413c_83c7_1df7e1c6ba1d + 2 * mw14a838d9_b5be_4db4_971d_309a92d14cf8 + mw9f40b50b_db7c_4bf5_af88_da4c8836825a + mwfa8f1341_73f3_40fd_8e39_2c971ddd7f89 + mw4fd3a6e1_a035_4d82_a036_88ca9039c217
- mw29ae7c85_74e8_4f98_afee_6e126f3df20b = mw1e838e59_df67_4ba0_bb32_a4215d28137b + mwbc3b4944_0b10_4eda_8a60_f1e90ff8fd0b
- mw73bc7263_019f_40e7_8af1_cdb1e798a7fa = ((mw84ab8e21_afea_4d80_b08d_484b32b38a96 + mw1e838e59_df67_4ba0_bb32_a4215d28137b) / mwf825f327_3014_4625_b42a_54bee2170155)^mw7d5957b2_ff31_408c_a27b_d8fa64216ac8 / (((mw84ab8e21_afea_4d80_b08d_484b32b38a96 + mw1e838e59_df67_4ba0_bb32_a4215d28137b) / mwf825f327_3014_4625_b42a_54bee2170155)^mw7d5957b2_ff31_408c_a27b_d8fa64216ac8 + 1)
- mw36c600ce_6aa0_4c23_a59f_00b30674b27f = ((mw3b60e054_01b2_4a07_bf3c_db00eb8a30ba + mwfe3833ce_f603_4831_a5e4_33d736f4224f + 2 * mwcd3c708e_5ca7_416a_838f_fa7c384a5a2d + mwfa8f1341_73f3_40fd_8e39_2c971ddd7f89) / mw78a45160_ece4_4320_b534_2dfef1d4ede4)^mwa96a0e7d_7466_4d4e_9c93_b6b0c0f79d84 / (((mw3b60e054_01b2_4a07_bf3c_db00eb8a30ba + mwfe3833ce_f603_4831_a5e4_33d736f4224f + 2 * mwcd3c708e_5ca7_416a_838f_fa7c384a5a2d + mwfa8f1341_73f3_40fd_8e39_2c971ddd7f89) / mw78a45160_ece4_4320_b534_2dfef1d4ede4)^mwa96a0e7d_7466_4d4e_9c93_b6b0c0f79d84 + 1)
- mwbcd070b8_c822_48be_9075_4b2af70057c2 = mw4cc2b9fa_881b_46df_8eeb_438cbb923440 + mwf51a444b_504c_4c3e_b1fd_ed75adb746d7 + mwf139f6e3_1b3a_46bf_9809_9d1ea4629adf + 2 * mwbe0cbdd8_c821_4b62_a82a_1d2108d7858d + mw642c7502_2523_496e_bdc6_b5f054a3f253 + mw351509d3_9906_4cd3_ab0e_1783d0b5a66d + mwc4db0535_2bc8_4d4f_a347_fabbaec8fa6b
- mw29447fa7_e975_4e61_ab90_8228dfc66361 = mwa184768e_cc93_4eb5_a171_bcce73d55861 + mw7fa118bb_a27b_4db5_9321_c9d34f074098
- mw5db45c26_01be_4f8f_a347_2bc115516e79 = ((mwf51a444b_504c_4c3e_b1fd_ed75adb746d7 + mwa184768e_cc93_4eb5_a171_bcce73d55861) / mwf825f327_3014_4625_b42a_54bee2170155)^mw7d5957b2_ff31_408c_a27b_d8fa64216ac8 / (((mwf51a444b_504c_4c3e_b1fd_ed75adb746d7 + mwa184768e_cc93_4eb5_a171_bcce73d55861) / mwf825f327_3014_4625_b42a_54bee2170155)^mw7d5957b2_ff31_408c_a27b_d8fa64216ac8 + 1)
- mwcb6c5fa8_84be_4282_bdec_083cda9f003b = ((mwa846a675_3dae_40bb_8005_e4c6c53488f4 + mw79723a72_8d92_4c38_8d39_d2c3ee78a406 + 2 * mwd4fd2fb0_4d72_41bd_93a8_cfba646b8fbd + mw351509d3_9906_4cd3_ab0e_1783d0b5a66d) / mw78a45160_ece4_4320_b534_2dfef1d4ede4)^mwa96a0e7d_7466_4d4e_9c93_b6b0c0f79d84 / (((mwa846a675_3dae_40bb_8005_e4c6c53488f4 + mw79723a72_8d92_4c38_8d39_d2c3ee78a406 + 2 * mwd4fd2fb0_4d72_41bd_93a8_cfba646b8fbd + mw351509d3_9906_4cd3_ab0e_1783d0b5a66d) / mw78a45160_ece4_4320_b534_2dfef1d4ede4)^mwa96a0e7d_7466_4d4e_9c93_b6b0c0f79d84 + 1)
- mw704d5863_fa8e_483a_80d4_dac482746473 = mw958ed071_a86d_4e3b_9583_f3797ebbcefb + mw20ee33a3_4a3f_483f_9833_f50744788510 * mwcb6c5fa8_84be_4282_bdec_083cda9f003b + mw9408f20e_2d13_42c1_a03d_77a902d35b67 * mwebf7c53f_a1ec_4a98_8251_f3ee02c455cb / (mwb4dde5ea_a479_48f6_856f_85179091edfa + mwebf7c53f_a1ec_4a98_8251_f3ee02c455cb)
- mw4721973d_5937_46bc_93a3_2995def73a83 = mw958ed071_a86d_4e3b_9583_f3797ebbcefb + mw20ee33a3_4a3f_483f_9833_f50744788510 * mwcb6c5fa8_84be_4282_bdec_083cda9f003b + mw50c9d352_3f50_4ba4_8309_e59868416e26 * mwebf7c53f_a1ec_4a98_8251_f3ee02c455cb / (mwb4dde5ea_a479_48f6_856f_85179091edfa + mwebf7c53f_a1ec_4a98_8251_f3ee02c455cb)
- mwdaa0b6ca_9141_444c_b79e_176002e1d8c8 = mw958ed071_a86d_4e3b_9583_f3797ebbcefb + mw20ee33a3_4a3f_483f_9833_f50744788510 * mwcb6c5fa8_84be_4282_bdec_083cda9f003b + mw50c9d352_3f50_4ba4_8309_e59868416e26 * mwebf7c53f_a1ec_4a98_8251_f3ee02c455cb / (mwb4dde5ea_a479_48f6_856f_85179091edfa + mwebf7c53f_a1ec_4a98_8251_f3ee02c455cb)
- mw120ce9f7_e580_4672_83b8_9aa1b70ef10e = mw10075d85_3f3c_4d0f_aed0_c30c0fe962d0 / (mw10075d85_3f3c_4d0f_aed0_c30c0fe962d0 + mwd283b943_e55e_485c_b184_bf414ce2258a)
- mwc728f89a_46a7_4243_83dd_79739a0d3304 = mw10075d85_3f3c_4d0f_aed0_c30c0fe962d0 / (mw10075d85_3f3c_4d0f_aed0_c30c0fe962d0 + mwffbbb1a7_8947_451c_b1cd_e3dbf402ce8f)
- mw6c3efe56_f26f_4ec7_9b23_7ab45243745a = mw10075d85_3f3c_4d0f_aed0_c30c0fe962d0 / (mw10075d85_3f3c_4d0f_aed0_c30c0fe962d0 + mwe524efa6_ed42_4de6_be48_d64ccb05b673)
- mwa0bdeac4_69e7_4566_a8e6_310732ee5cec = mw6aeb7580_6ae7_44f7_840f_0a8419d00f38 / (mweae60ed1_e619_4786_91b9_29d708080515 + mw6aeb7580_6ae7_44f7_840f_0a8419d00f38)
- mw10ae9fbe_dd59_4d0c_b338_6bd8325d569a = mw60bd047c_ce4a_49d2_b53f_2bff3dae2c7e / (mwa88a1db1_0dea_48ef_b542_12ba7aa74d37 + mw60bd047c_ce4a_49d2_b53f_2bff3dae2c7e)
- mwfa39854c_5701_4b47_a1f8_bd6845cb1c0c = mw60bd047c_ce4a_49d2_b53f_2bff3dae2c7e / (mw62fef084_37eb_4613_94b9_7cafb2f0fbd4 + mw60bd047c_ce4a_49d2_b53f_2bff3dae2c7e)
- mw78d90080_bd0f_47d6_bb61_9508484f4d5d = 1 - (1 - mwa0bdeac4_69e7_4566_a8e6_310732ee5cec) * (1 - mw10ae9fbe_dd59_4d0c_b338_6bd8325d569a)
- mw96efa27e_7dbc_4746_bc71_951240b6a2a0 = mw09be103b_e9d0_46f1_a91c_787f544426c3 * mw2ddda1e3_6725_42a7_baff_a31b682843f0 / mw3e63f9b2_4463_4e41_9d7f_faff06537095
- mw1770090f_3a45_421f_8a6e_c12a561c8667 = mwd14c4c7d_66d7_41ce_abbf_512d1959ce5b * mw164d0e3c_04e3_434f_a5c8_41003deb809d
- mw59794220_1825_43c1_a08f_4c45ba955082 = mw4f45ba4d_a9d9_47c7_829b_7db9562fc78f * mwd9d0581d_35e7_4a29_be9a_8160326288e4
- mwc994ade5_2d76_4496_be08_b106bc10ebfe = mwcf5a7e56_c160_4777_9b0d_a11c3ef0d98c * mwfcab241f_8b67_46e9_876a_21b97148c6d2
- mwe7b1d6b6_607b_4094_870c_aa889476deae = mwfbd0ec02_05b8_4da7_a65f_190b1f9252f5 * mw0bb1e4c3_5ae2_46e9_b26d_833190fe8c5f
- mw202098e4_2917_4b2d_b42c_511830322be1 = mw53140a32_f3c1_40f7_b6c5_4d29141627f4 + mw619f174b_20f0_441c_9931_ef41a5a8bf67 + mwa465becc_180e_4067_8a8f_1a63b44eedcf + 2 * mw22819c62_2abc_47a2_821e_f470f73ec5a0 + mwca7077e1_4611_4cdb_97d2_0d8030f229a7
- mw03977c67_019c_4cbd_9a1b_f69c7bad2805 = mwb5702333_afcd_48b1_b1bb_63cf633459e8 + mw91107b21_a916_423b_88dd_6fdec132685f
- mw2b3f4e2e_dd66_48f6_8848_18153c4fbb71 = (mwb67ddb61_faa4_4457_bf08_d6113a346017 / mw6e6b0c5a_bf50_4c83_a274_beba1de3bc5f)^mwdc3ca791_8337_4fe6_a784_f83c35f781ef / ((mwb67ddb61_faa4_4457_bf08_d6113a346017 / mw6e6b0c5a_bf50_4c83_a274_beba1de3bc5f)^mwdc3ca791_8337_4fe6_a784_f83c35f781ef + 1)
- mwd8226754_2ff2_4431_9a0b_2c5ae9f21ea0 = ((mw619f174b_20f0_441c_9931_ef41a5a8bf67 + mwb5702333_afcd_48b1_b1bb_63cf633459e8) / mwf825f327_3014_4625_b42a_54bee2170155)^mw7d5957b2_ff31_408c_a27b_d8fa64216ac8 / (((mw619f174b_20f0_441c_9931_ef41a5a8bf67 + mwb5702333_afcd_48b1_b1bb_63cf633459e8) / mwf825f327_3014_4625_b42a_54bee2170155)^mw7d5957b2_ff31_408c_a27b_d8fa64216ac8 + 1)
- mw6dde62eb_9b86_4133_b19c_cbf75246759d = 1 - (1 - mw2b3f4e2e_dd66_48f6_8848_18153c4fbb71) * (1 - mwd8226754_2ff2_4431_9a0b_2c5ae9f21ea0)
- mw572b2ed2_6939_4990_aaa2_01e1c9226de7 = mwcdaa5e6d_b788_43c3_b653_e2eb0788df9d + mw3febe94e_0276_4239_9e78_59d9230f27a2
- mwf82ca35a_b94e_4c6a_a164_0160dec490cf = mw14d365d8_6e13_457f_9837_2bf4175e1805 / (mwc2c8c53f_bbdb_4f40_8252_04d1a65d0f87 + mw14d365d8_6e13_457f_9837_2bf4175e1805)
- mw61796d4d_e0dd_4108_b081_4a0ba0efa139 = mw14d365d8_6e13_457f_9837_2bf4175e1805 / (mwd4194fdb_4839_4647_8fed_f3ba8d33ad5b + mw14d365d8_6e13_457f_9837_2bf4175e1805)
- mw0217a7e8_ed47_4136_897e_55acbc867e17 = mw23ca47ba_c2db_4717_b351_3598396788d5 / (mw130dcd5e_f638_47b6_ae7f_022fc78df60f + mw23ca47ba_c2db_4717_b351_3598396788d5)
- mw8ee42af4_e468_4743_b14b_f86fedd16f9f = mw74b87996_92c9_4296_9fd6_ccf58c09d3a7 / (mw74b87996_92c9_4296_9fd6_ccf58c09d3a7 + mwf23ac8b9_5673_433e_84ad_5f33947bb13b)
- mwf23ac8b9_5673_433e_84ad_5f33947bb13b = mwb2c823f0_d234_4311_b745_563173da9d17 / mwe29442b3_cef6_4bed_9198_b05caed57244 / (mwb2c823f0_d234_4311_b745_563173da9d17 / mwe29442b3_cef6_4bed_9198_b05caed57244 + ((mwa990c000_a0ca_4021_8a7c_b4a00b3d1fc2 + mwd1549caa_70e1_4889_b902_26e880d64e4c) * mwf80d8299_ef00_43ca_90bc_9f19093ace3b + (mw6b9f3628_b00d_46cc_abc7_b42ec27709c7 + mw5151edef_8e0e_40c3_a3e2_f26879e27fb3 + mw5b21c9ce_b5db_4179_b558_a54b9a8168a8) * mw9d4231d6_dfc0_4779_b5e1_9c678adb4422 + mw572b2ed2_6939_4990_aaa2_01e1c9226de7 * mw926a9475_cfe1_48c9_ac4b_6158c37ea66a + mw1ef278bd_7285_42ce_a22a_3933722aa48e * mwd1bb0264_ad35_451e_a4b8_384be63f3b97 + mw4fe7a3d7_34c3_4579_9003_6fe425f58ffa * mwfe1b3ad1_e434_4882_b158_a79a89900d23 + mwf05b69e3_55d7_4016_97f6_407c2a513dec * mwa72eebe3_842c_467c_b3fb_2fa620622a5e + mwcbc45f24_ad48_4a24_ab02_50259ec82953 * mw3653bf8b_e54a_4c76_8229_5b2a7ea61a81) / mw6dbc87d1_30e6_4ac7_8bba_65686bff3db0 + mw703c725b_23d0_452e_989c_7aef37ebd4fb)
- mw2cdc1ae6_e024_41ba_817a_5f2fd16dff99 = mw8b9e4d3c_491f_4a8e_9c09_82d2ed68c2b0 * (mwc9453eb2_46dc_4019_8b43_48327871f607 / (mwf23ac8b9_5673_433e_84ad_5f33947bb13b + 1e-06))^0.5
- mwffede066_0f92_4eb8_8e02_af6f69535748 = 1 / (1 + (mw2cdc1ae6_e024_41ba_817a_5f2fd16dff99 / mwf33db786_f4df_41bb_9ded_b8f93d4478ea)^mw09946d4d_0a1c_47a8_9e5a_2971ba52d4bb)
- mw9c9e74ab_66cb_4617_a85e_3af897f0120f = 1 / (1 + (mw2cdc1ae6_e024_41ba_817a_5f2fd16dff99 / mw7d6fe361_9ee7_4ad0_b395_4d61f6fe9b44)^mw09946d4d_0a1c_47a8_9e5a_2971ba52d4bb)
- mw1c5bf777_f3cc_4501_bd57_3fd70c3ddd13 = mw49e0cdc0_06cd_44a2_9d53_90004714786f * (mwf23ac8b9_5673_433e_84ad_5f33947bb13b / mwc9453eb2_46dc_4019_8b43_48327871f607)^mw828055ec_19b0_4730_afc7_c8c2d92167e0
- mw3e42f83b_f03c_4296_a60d_2842cf358133 = mw1c5bf777_f3cc_4501_bd57_3fd70c3ddd13^mw431c68e8_208c_40ec_9fc9_a2917e4e942a / (mw2a47e856_fbfd_4381_b059_fc9cdfe61446^mw431c68e8_208c_40ec_9fc9_a2917e4e942a + mw1c5bf777_f3cc_4501_bd57_3fd70c3ddd13^mw431c68e8_208c_40ec_9fc9_a2917e4e942a)
- mw8b50e1b3_8bb6_4999_8a0b_f6a7c8459118 = mw1c5bf777_f3cc_4501_bd57_3fd70c3ddd13^mw36f8f771_dbc5_4a46_bf92_c4408f8c301a / (mw8e8eb2d1_1cc0_4d6b_9cdb_f228ca90963c^mw36f8f771_dbc5_4a46_bf92_c4408f8c301a + mw1c5bf777_f3cc_4501_bd57_3fd70c3ddd13^mw36f8f771_dbc5_4a46_bf92_c4408f8c301a)
- mw5a5730c7_7a70_4a9a_be83_d70f456e7af1 = mw1e35789a_5c7c_4d07_ac1d_cda2cb6dcccb / (mw5d86708c_0dac_4724_8596_c4f06408c483 * (1 + mwb3ae805e_5e15_43fd_88a2_eae69e73f8d8 * mw10075d85_3f3c_4d0f_aed0_c30c0fe962d0 / (mw560a5824_8aa7_49bc_95ce_26c9ec4120d4 + mw10075d85_3f3c_4d0f_aed0_c30c0fe962d0)))
- mwed02d2db_8656_407f_898e_09ced3e8a95e = mw5a5730c7_7a70_4a9a_be83_d70f456e7af1^mwbfc1aacf_6803_4558_97f9_00c30a06cf5f / (1 + mw5a5730c7_7a70_4a9a_be83_d70f456e7af1^mwbfc1aacf_6803_4558_97f9_00c30a06cf5f)
- mwd57fccad_e36c_444f_ad84_3b1c9c8df34e = mw3a624f08_69ec_4b8c_9aa1_7119c4bec533 / (mw3a624f08_69ec_4b8c_9aa1_7119c4bec533 + mw5b336eb9_0fc4_4424_983c_fcf210d0bd2e)
- mw9927ac08_6bc8_4805_b0d3_f9b2d9336169 = mw811deae6_7c5d_435d_8546_24e24cb4ea5e / (mwb5160e60_e6ae_4da6_91f4_9d9e01941110 + mw811deae6_7c5d_435d_8546_24e24cb4ea5e)
- mw860f9295_8557_49aa_8c9e_079f94004b82 = mw7d757aa6_741f_4dcc_9209_9df4b66a4820 / (mw2a6ddc65_440b_40b2_8797_a633265fa840 + mw7d757aa6_741f_4dcc_9209_9df4b66a4820)
- mwbde360b1_02af_4b4d_8a6a_250bda39cd1a = mw7d757aa6_741f_4dcc_9209_9df4b66a4820 / (mw6b6cf253_4da4_48b6_a4dd_c3bd5044e111 + mw7d757aa6_741f_4dcc_9209_9df4b66a4820)
- mw9bc1b311_36bf_4468_afba_b55265611c4f = mw7d757aa6_741f_4dcc_9209_9df4b66a4820 / (mw6eded3ae_5f7c_4658_bc72_8e9f39d1b071 + mw7d757aa6_741f_4dcc_9209_9df4b66a4820)
- mw2c9702a2_d5d0_4380_bcfd_5e3292c42355 = mw4fe7a3d7_34c3_4579_9003_6fe425f58ffa + mwf05b69e3_55d7_4016_97f6_407c2a513dec + mwcbc45f24_ad48_4a24_ab02_50259ec82953
- mw6c3830f1_74c0_45a0_b851_1930ccf0cee5 = mw8f559df2_1d05_4b04_b855_f971c196930d / mwc174a2d0_b6ce_40d7_a7e9_4397724321e1 / (mw7ee0adcb_2734_4aa4_8f24_6782ca8444fc + mw8f559df2_1d05_4b04_b855_f971c196930d / mwc174a2d0_b6ce_40d7_a7e9_4397724321e1)
- mw8d141cee_9ec7_4200_88bb_e704a26c3cb4 = mwa70e245d_fd3a_40ea_a2fa_6989d3c07740 * mw6c3830f1_74c0_45a0_b851_1930ccf0cee5 * mw9acf0abd_7320_436d_be37_ca70041f645c * mwb3a9655f_a986_46b9_a7b1_113a3d6d7f13 / mwc174a2d0_b6ce_40d7_a7e9_4397724321e1 / (mwb3a9655f_a986_46b9_a7b1_113a3d6d7f13 / mwc174a2d0_b6ce_40d7_a7e9_4397724321e1 + mwfe541e43_61f5_4902_98d9_64985c091937)
- mw0fc7099b_97da_4b21_97b3_b17726862a5a = 1 - (1 - mw96efa27e_7dbc_4746_bc71_951240b6a2a0 / (mw96efa27e_7dbc_4746_bc71_951240b6a2a0 + mwb9076895_4520_4bff_a92f_01ad8f2c8fe7)) * (1 - mw1770090f_3a45_421f_8a6e_c12a561c8667 / (mw1770090f_3a45_421f_8a6e_c12a561c8667 + mwb05fc1e3_3601_476f_953b_2840897f5a5d)) * (1 - mwc994ade5_2d76_4496_be08_b106bc10ebfe / (mwc994ade5_2d76_4496_be08_b106bc10ebfe + mw9919fb83_0f0d_4cfd_b5bb_a7f907d90b76)) * (1 - mwe7b1d6b6_607b_4094_870c_aa889476deae / (mwe7b1d6b6_607b_4094_870c_aa889476deae + mwbef6cd63_dec1_411a_8eb7_b596b80ed8ee)) * (1 - mw59794220_1825_43c1_a08f_4c45ba955082 / (mw59794220_1825_43c1_a08f_4c45ba955082 + mw829b7056_421b_4767_b7db_b86bccb52191))
- mwfbb02f13_5414_4a08_9cca_3a8230662215 = mw8d09e1b1_56a8_4d72_b932_97a2cd6b8c50
- mwa6873b56_bb26_4d83_95af_2e417e12d262 = mwde93e23a_2d1d_45c8_ae5d_415eaaca7953
- mwcf1ce0a0_b7d8_4ff0_8292_ee0a2a19a7c4 = mwd7b3f48c_b5ce_4201_bf18_87b588f9c924 + mwe243ce15_95b9_40f2_8f29_3135d95a73fe + mwa990c000_a0ca_4021_8a7c_b4a00b3d1fc2 + mwea51f880_42e2_46c3_b096_790855a8161e + mw6b9f3628_b00d_46cc_abc7_b42ec27709c7 + mw835755ed_e79c_4241_a3e5_3a1b98a66450 + mw5151edef_8e0e_40c3_a3e2_f26879e27fb3 + mw65ac5221_2587_4aed_acf4_e601a5cf3d62 + mwa4bbdd3b_a87f_45f7_a410_a07965c9ba13 + mwc341d209_4410_4f3d_b1fd_03efac9203ad + mw1c9dbdcd_059e_493a_b9f2_5245caa1e88d + mwcdaa5e6d_b788_43c3_b653_e2eb0788df9d + mw3febe94e_0276_4239_9e78_59d9230f27a2 + mw80227e92_ec76_4c45_b9af_294861e65fe1 + mw780a1845_29e9_4e54_b318_6c93675f021f + mw6ec65f9b_3b3b_482e_94ad_ccacdf68e7cb + mw1e822167_b5ac_4dce_8a4e_d05788b1729c + mw50040b61_f67c_4fd2_9b5f_a3e36a0a993d + mw1ef278bd_7285_42ce_a22a_3933722aa48e + mw4fe7a3d7_34c3_4579_9003_6fe425f58ffa + mwf05b69e3_55d7_4016_97f6_407c2a513dec + mwcbc45f24_ad48_4a24_ab02_50259ec82953

Parameters
mw23a009f5_23a0_4cc0_8660_956fae85e948 (k_cell_clear) = 0.1 1/day; mw0ebcbcfd_1ae1_4b65_978f_4079890aa5d9 (cell) = 1 cell; mwf61ed8b9_0740_4d33_addd_b2e3321bea42 (day) = 1 day; mw94677b91_2e29_4017_ab50_f076b2485aed (D_cell) = 17 micrometer; mwf80d8299_ef00_43ca_90bc_9f19093ace3b (vol_cell) = 2572.44 micrometer^3/cell; mw9d4231d6_dfc0_4779_b5e1_9c678adb4422 (vol_Tcell) = 175.016 micrometer^3/cell; mw6dbc87d1_30e6_4ac7_8bba_65686bff3db0 (Ve_T) = 0.37; mw703c725b_23d0_452e_989c_7aef37ebd4fb (V_Tmin) = 1e-06 milliliter; mw8d09e1b1_56a8_4d72_b932_97a2cd6b8c50 (k_C1_growth) = 0.01 1/day; mwde93e23a_2d1d_45c8_ae5d_415eaaca7953 (k_C1_death) = 0.003 1/day; mw4531b202_0017_4350_8ce3_df0bf6329785 (initial_tumour_diameter) = 3.2 centimeter; mw0c05a6a0_d16d_4244_8ea9_c193ddc402a2 (K_initial) = 10300 cell
mw4706d8f2_aa9e_4777_b5ee_09479de629e3 (k_vas_growth) = 0.15 1/day; mwdaf23a77_e646_4902_a739_5634497db3da (k_vas_decay) = 0.004 1/day; mw3e46079d_114f_4738_87b6_52b3f4e3e321 (k_vas_Csec) = 0.1 picogram/cell/day; mwccd61f71_1bc4_4810_856d_82a934383fda (k_vas_deg) = 16.6 1/day; mwec53bb83_76ba_4b4a_a028_fdfc942bd397 (VEGF_50) = 2410 picogram/milliliter; mwdd199d79_5199_43de_8e95_b166a83d6f43 (div_Treg) = 1.16e+06; mwdbf2a8a6_668e_4c40_a782_de9894f9b2bc (n_CD4_clones) = 100; mw67fe5526_341a_416a_8c3a_10499a9a7d3f (q_nCD4_LN_in) = 0.1 1/day; mwc15b4498_48dc_4e0e_a8d4_0b032511d67c (q_Treg_LN_out) = 24 1/day; mw33001dea_e22f_4aa0_93fe_5c41a225365a (q_nCD4_LN_out) = 2.88 1/day; mw53833571_0dd6_4b58_accb_af6f53ca7db3 (k_Treg_act) = 5 1/day; mwd1bc14e0_6416_4be1_b649_68d9c288b17e (k_Treg_pro) = 0.05 1/day
mwb780815d_0dfa_40ae_9b18_dceb668eeabf (k_Treg_death) = 0.1 1/day; mwb4744ba0_6c53_487b_836b_cacb286d4838 (k_Treg_pro_tumor) = 0.2 1/day; mwc956e2c9_13e9_4078_9080_b0c901ff178e (rho_Treg_max) = 1e+07 cell/milliliter; mwb6fa3055_6b5b_4934_a9f1_9ebe757844e5 (CD8_50_Tcap) = 100000 cell; mw943e738d_e409_40e2_9b39_5ec19b4f69d3 (q_Treg_P_in) = 2.436 1/minute; mw98a4b1f2_72fa_42ad_aab5_58c66a7f44e1 (q_Treg_P_out) = 24 1/day; mwb91fe223_dac4_4030_a256_ef2c54025b1c (q_Treg_T_in) = 5.8e-05 1/(centimeter^3*minute); mw87977dbc_cd27_458d_863a_7ff5da44461f (q_nCD4_P_in) = 0.1764 1/minute; mw3b6b7f4c_f489_418b_9d05_151ef8e520c1 (q_nCD4_P_out) = 5.1 1/day; mwe690f032_e66a_40c4_a60c_70ca1f9e8e16 (Q_nCD4_thym) = 1e+06 cell/day; mwc71ced7c_74cd_4575_8904_3991f253bf27 (k_nCD4_pro) = 3.2e+08 cell/day; mw17801a84_a196_43f6_b075_bae66d880f43 (K_nTreg_pro) = 1e+09 cell
mwc6018287_08cd_420c_a437_d4ed3f756ea7 (k_nTreg_death) = 0.002 1/day; mw4950602b_9547_4953_bcf6_530fde4604b7 (f_nTreg) = 0.25; mw010275c5_e0c0_438f_8baa_b41c9da112a1 (k_Treg_CD8_exh) = 0.1 1/day; mw73af762c_059d_4b5c_95c3_0a68cb14f1d9 (k_CCL5_sec) = 1e-12 nanomole/cell/day; mw05e51bf1_9637_47c7_83b0_2cf4f6e10bd6 (k_CCL5_deg) = 1.5 1/day; mw50f25595_c233_4642_887c_e0679496cf12 (CCL5_50_Treg) = 1 nanomolarity; mwd1c61899_8570_453e_b9cb_bcccf98e6b28 (k_CCR5_Treg_rec) = 0.0001 1/(centimeter^3*minute); mwdc4aad60_87bc_4bee_b51c_03da785413d7 (div_CD8) = 1.11e+06; mw9d31c9e2_d487_40f1_a06e_dc36debdde56 (n_CD8_clones) = 120; mwa346d8d3_48db_4e6e_9b53_9d9fedca1d42 (q_nCD8_LN_in) = 0.076 1/day; mweffe1772_2869_4cd3_b6ce_30c14dd4205f (q_CD8_LN_out) = 24 1/day; mw6a129303_c854_4ad0_b68a_f0f3d09e83d2 (q_nCD8_LN_out) = 1.8 1/day